Alprazolam
KEGG compound C06817

Properties
  Formula: C17H13ClN4
  Exact mass: 308.0829
  Mol weight: 308.76

Comment
  Same as: D00225

Cross-references
  CAS: 28981-97-7
  PubChem: 9035
  PDB-CCD: 08H[PDBj]
  NIKKAJI: J9.279G
